Disruption of bile acid metabolism along the gut–liver–kidney axis under pathological conditions
Targeting gut–liver–kidney axis: microbiota-derived metabolites and therapeutic implications. Yufei Zhang, et al. Cell Commun Signal. 2026;24(NA). PMC12895596, F3

Disruption of bile acid metabolism along the gut–liver–kidney axis under pathological conditions. Gut microbial dysbiosis leads to decreased activity of BSH and 7α-dehydroxylase (7α-DH), resulting in impaired conversion of conjugated primary BAs into secondary BAs. An altered primary/secondary bile-acid ratio perturbs BA-receptor signaling, disrupting enterohepatic homeostasis and promoting hepatic and renal inflammation. In the kidney, Excessive BAs may dysregulate FXR and TGR5 signaling, thereby enhancing NF-κB pathway activation in renal tubular cells. This promotes the release of proinflammatory cytokines such as IL‑6, TNF‑α, and MCP‑1, thereby exacerbating renal interstitial inflammation. Concurrently, impaired renal clearance due to downregulation of organic anion transporter 3 (OAT3) results in systemic BA accumulation and contributes to the retention of uremic toxins. These alterations form a self-reinforcing cycle that exacerbates gut–liver–kidney axis dysfunction

Possible Homo sapiens genes, matched automatically to the figure's text: BAS, CYP7A1, TLR4
